# Proline (USP)
KEGG drug D00035
Also called: L-Proline (JP18)

Properties:
* Formula: C5H9NO2
* Exact mass: 115.0633
* Mol weight: 115.13

Efficacy:
* Supplement (proline)

Classification:
* Drugs listed in the Japanese Pharmacopoeia > Chemicals

Comment:
* Same as: C00148

Cross-references:
* CAS: 147-85-3
* PubChem: 7847103
* PDB-CCD: PRO[PDBj]
* LigandBox: D00035
* NIKKAJI: J9.117K
